DNA-PK pathway in nonhomologous end joining
Source: NCI Pathway Interaction Database, through Pathway Commons. Organism: Homo sapiens.
Genes (13): APLF, APTX, DCLRE1C, DNTT, LIG4, NHEJ1, PNKP, POLL, POLM, PRKDC, XRCC4, XRCC5, XRCC6
Small molecules (1): myo-inositol hexakisphosphate
These relations were computed from reaction records, so a cited paper may support only one of the underlying steps.

Relations between its molecules:
- myo-inositol hexakisphosphate affects DCLRE1C, PRKDC, XRCC5, XRCC6.
- Found in complexes with one another: APLF, DCLRE1C, LIG4, POLM, PRKDC, XRCC4, XRCC5, XRCC6 [PMID 1465419, 8422676, 8486698, 9242410, 9259561, 9442054 and 31 more].
- Found in complexes with one another: DCLRE1C, LIG4, NHEJ1, POLL, PRKDC, XRCC4, XRCC5, XRCC6 [PMID 16439205].
- Found in complexes with one another: APTX, DCLRE1C, LIG4, POLM, PRKDC, XRCC4, XRCC5, XRCC6.
- Found in complexes with one another: DCLRE1C, LIG4, PNKP, POLM, PRKDC, XRCC4, XRCC5, XRCC6 [PMID 15385968].
- Found in complexes with one another: DCLRE1C, DNTT, LIG4, PRKDC, XRCC4, XRCC5, XRCC6.
- Found in complexes with one another: NHEJ1, POLM.